virodhamine
Homo sapiens, Comparative Toxicogenomics Database, MeSH C456739

Virodhamine results in increased activity of protein:
- CNR1, CNR2 (PMID 19255745)

Interactions in context:
- [virodhamine results in increased activity of CNR1 protein] which affects the secretion of CXCL8 protein (PMID 19255745)
- Pertussis Toxin inhibits the reaction [[virodhamine binds to and results in increased activity of CNR2 protein] inhibits the reaction [Colforsin results in increased abundance of Cyclic AMP]] (PMID 17558435)
- SR 144528 inhibits the reaction [[virodhamine binds to and results in increased activity of CNR2 protein] inhibits the reaction [Colforsin results in increased abundance of Cyclic AMP]] (PMID 17558435)
- [virodhamine binds to and results in increased activity of CNR2 protein] inhibits the reaction [Colforsin results in increased abundance of Cyclic AMP] (PMID 17558435)
- [virodhamine results in increased activity of CNR2 protein] which affects the secretion of CXCL8 protein (PMID 19255745)
- virodhamine inhibits the reaction [TNF protein affects the expression of CXCL8 protein] (PMID 17558435)
- virodhamine binds to and results in increased activity of PPARA protein (PMID 17906680)
